steroid 17,20-aldolase
KEGG ortholog K29277
Symbol: desB
EC: 4.1.2.68
